Postulated cellular mechanisms of 20-HETE bioactions in the blood vessel wall
20-HETE in the regulation of vascular and cardiac function. Petra Rocic, et al. Pharmacol Ther. 2018 Dec;192:74-87. PMC6278600, F1

Postulated cellular mechanisms of 20-HETE bioactions in the blood vessel wall. 20-HETE biosynthesis is stimulated by factors such as androgen, high fat, hypoxia/ischemia and vasoactive hormones. 20-HETE binds to its receptor GPR75 and in endothelial cells (EC), triggering a signaling cascade that is initiated by a Gαq/11− and GIT1-mediated c-Src activation and EGFR phosphorylation which is followed by activation of MAPK (ERK1/2) and IKKβ-NF-κB leading to ACE induction, eNOS uncoupling and production of inflammatory cytokines. In vascular smooth muscle cells (VSMC), the activation of Gαq/11− and GIT1 following 20-HETE binding to GPR75 leads to activation of PKC and c-Src, respectively, both kinases phosphorylate the BK channel, inhibiting the BK channel which further sensitize the contractile apparatus. It is also postulated that the Gαq/11 activation leads to increase intracellular Ca2+ via PLC-IP3 pathway which further contribute to 20-HETE vasoconstrictor activity. PKC activation following binding of 20-HETE to GPR75 may also be a key to 20-HETE ability to stimulate VSMC migration and proliferation ().

Text mining of the figure suggests these Homo sapiens genes: GPR75, EGFR, GIT1, RHOA, ACE, IL6, EIF4E
Text mining of the figure suggests these Mus musculus genes: Gpr75, Egfr, Git1, Src, Rhoa, Ace, Il6, Eif4e, Apk
